Organism: Campylobacter jejuni subsp. jejuni serotype O:23/36 (strain 81-176)

Sub-pathway: (S)-dihydroorotate from bicarbonate
Step 2 of 3: Aspartate carbamoyltransferase catalytic subunit, gene pyrB (CJJ81176_1116), UniProt A1W085, EC 2.1.3.2
  carbamoyl phosphate + L-aspartate = N-carbamoyl-L-aspartate + phosphate + H(+) [RHEA:20013]
  Function: Catalyzes the condensation of carbamoyl phosphate and aspartate to form carbamoyl aspartate and inorganic phosphate, the committed step in the de novo pyrimidine nucleotide biosynthesis pathway.
  Evidence for the pathway: by sequence model

Sub-pathway: UMP from orotate
Step 1 of 2: Orotate phosphoribosyltransferase, gene pyrE (CJJ81176_0258), UniProt A1VXV5, EC 2.4.2.10
  orotidine 5'-phosphate + diphosphate = orotate + 5-phospho-alpha-D-ribose 1-diphosphate [RHEA:10380]
  Cofactors: Mg(2+)
  Evidence for the pathway: by sequence model
Step 2 of 2: Orotidine 5'-phosphate decarboxylase, gene pyrF (CJJ81176_0404), UniProt A1VYA1, EC 4.1.1.23
  orotidine 5'-phosphate + H(+) = UMP + CO2 [RHEA:11596]
  Function: Catalyzes the decarboxylation of orotidine 5'-monophosphate (OMP) to uridine 5'-monophosphate (UMP).
  Evidence for the pathway: by sequence model

Pathway: UMP biosynthesis via de novo pathway (pyrimidine metabolism) in Campylobacter jejuni subsp. jejuni serotype O:23/36 (strain 81-176).
